Possible Homo sapiens genes, matched automatically to the figure's text: GATA3

Caption: CRISPR/Cas9-based gene modification. Common methods of delivering the CRISPR system include a plasmid-based method and Cas9 protein complex with sgRNA or RNP. After the sgRNA binds to the target site of genomic DNA, the Cas9 protein creates a DSB around the PAM site. Random indels or precise modifications introduced into the genomic DNA by the NHEJ or HDR pathway
Paper: CRISPR/Cas9 – An evolving biological tool kit for cancer biology and oncology. Xueli Tian, et al. NPJ Precis Oncol. 2019;3:8. PMC6423228, F1
Pathway figure: CRISPR/Cas9-based gene modification
